Corynebacterium tuberculostearicum strain DSM 44922 (BioModels MODEL2407310001): Reactions with no subsystem (part 1 of 4)
Organism: Corynebacterium tuberculostearicum
604 reactions and 250 genes.

- N-Acetyl-D-glucosamine 6-phosphate ⇌ N-Acetyl-D-glucosamine 1-phosphate in the cytosol. Phosphoacetylglucosamine mutase (EC 5.4.2.3), encoded by WP_179387396.1.
- N-Acetyl-D-glucosamine 1-phosphate + H+ + UTP → Diphosphate + UDP-N-acetyl-D-glucosamine in the cytosol. UDP-N-acetylglucosamine diphosphorylase (EC 2.7.7.23), encoded by WP_179386273.1.
- Undecaprenyl-diphospho-N-acetylmuramoyl-L-alanyl-gamma-D-glutamyl-L-lysyl-D-alanyl-D-alanine + UDP-N-acetyl-D-glucosamine ⇌ Undecaprenyl-diphospho-N-acetylmuramoyl-(N-acetylglucosamine)-L-alanyl-gamma-D-glutamyl-L-lysyl-D-alanyl-D-alanine + UDP + H+ in the cytosol. UDP-N-acetylglucosamine-N-acetylmuramyl-(pentapeptide)pyrophosphoryl-undecaprenol N-acetylglucosamine transferase, no gene assigned.
- Citrate ⇌ Isocitrate in the cytosol. Aconitate hydratase (EC 4.2.1.3), encoded by I6I74_RS11235 [WP_005324817_1].
- Isocitrate + Nicotinamide adenine dinucleotide phosphate ⇌ Oxalosuccinate + Nicotinamide adenine dinucleotide phosphate - reduced + H+ in the cytosol. Isocitrate:NADP+ oxidoreductase (decarboxylating), encoded by WP_179387428.1.
- Oxalosuccinate + H+ ⇌ 2-Oxoglutarate + CO2 in the cytosol. Oxalosuccinate carboxy-lyase (2-oxoglutarate-forming) (EC 1.1.1.42), encoded by WP_179387428.1.
- (S)-2-Hydroxyglutarate + Nicotinamide adenine dinucleotide ⇌ 2-Oxoglutarate + H+ + Nicotinamide adenine dinucleotide - reduced in the cytosol. (S)-alpha-hydroxyglutarate dehydrogenase (EC 1.1.1.272, 1.1.1.399), no gene assigned.
- 2-Oxoglutarate + H+ + Lipoamide ⇌ CO2 + S Succinyldihydrolipoamide in the cytosol. Oxoglutarate dehydrogenase (lipoamide) (EC 1.2.4.2), encoded by I6I74_RS09760 [WP_179386331_1].
- Coenzyme A + S Succinyldihydrolipoamide → Dihydrolipoamide + Succinyl-CoA in the cytosol. Oxoglutarate dehydrogenase (dihydrolipoamide S-succinyltransferase) (EC 2.3.1.61), encoded by WP_179386742.1.
- S-Acetyldihydrolipoamide + Coenzyme A ⇌ Acetyl-CoA + Dihydrolipoamide in the cytosol. Pyruvate dehydrogenase (dihydrolipoamide) reversible (EC 2.3.1.12, 2.3.1.168), encoded by WP_179386742.1.
- Acetyl-CoA + Butyrate (n-C4:0) → Acetate + Butanoyl-CoA in the cytosol. Acetyl-CoA:butyrate-CoA transferase (EC 2.8.3.8), no gene assigned.
- Acetyl-CoA + D-Glucosamine 1-phosphate → N-Acetyl-D-glucosamine 1-phosphate + Coenzyme A + H+ in the cytosol. Glucosamine-1-phosphate N-acetyltransferase (EC 2.3.1.157, 2.3.1.4), no gene assigned.
- Acetyl-CoA + 23 H+ + 8 Malonyl CoA + 16 Nicotinamide adenine dinucleotide phosphate - reduced → 8 CO2 + 9 Coenzyme A + 7 H2O + 16 Nicotinamide adenine dinucleotide phosphate + Octadecanoate (n-C18:0) in the cytosol. B-ketoacyl synthetase (octadecanoate) (EC 2.3.1.41), encoded by I6I74_RS02620 [WP_179386884_1].
- 2-Acyl-sn-glycero-3-phosphoglycerol (n-C18:0) + ATP + Octadecanoate (n-C18:0) → AMP + Phosphatidylglycerol (dioctadecanoyl, n-C18:0) + Diphosphate in the cytosol. 2-acyl-glycerophospho-glycerol acyltransferase (n-C18:0), no gene assigned.
- ATP + Coenzyme A + Octadecanoate (n-C18:0) → AMP + Diphosphate + Stearoyl-CoA (n-C18:0CoA) in the cytosol. Fatty acid  CoA ligase  octadecanoate (EC 6.2.1.3), encoded by WP_179387323.1.
- ATP + 9 Coenzyme A + 8 Flavin adenine dinucleotide oxidized + 8 H2O + 8 Nicotinamide adenine dinucleotide + Octadecanoate (n-C18:0) → 9 Acetyl-CoA + AMP + 8 Flavin adenine dinucleotide reduced + 8 H+ + 8 Nicotinamide adenine dinucleotide - reduced + Diphosphate in the cytosol. Fatty acid oxidation (octadecanoate), no gene assigned.
- Acetyl-CoA + 22 H+ + 8 Malonyl CoA + 15 Nicotinamide adenine dinucleotide phosphate - reduced → 8 CO2 + 9 Coenzyme A + 7 H2O + 15 Nicotinamide adenine dinucleotide phosphate + Octadecenoate (n-C18:1) in the cytosol. B-ketoacyl synthetase (n-C18:1), encoded by I6I74_RS02620 [WP_179386884_1].
- ATP + Coenzyme A + Octadecenoate (n-C18:1) → AMP + Octadecenoyl-CoA (n-C18:1CoA) + Diphosphate in the cytosol. Fatty acid  CoA ligase  octadecenoate, encoded by WP_179387323.1 or WP_179387324.1.
- Coenzyme A + Flavin adenine dinucleotide oxidized + H2O + Nicotinamide adenine dinucleotide + Octadecenoyl-CoA (n-C18:1CoA) → Acetyl-CoA + Flavin adenine dinucleotide reduced + H+ + Hexadecenoyl-CoA (n-C16:1CoA) + Nicotinamide adenine dinucleotide - reduced in the cytosol. FAD_14, no gene assigned.
- Acetyl-CoA + 17 H+ + 6 Malonyl CoA + 12 Nicotinamide adenine dinucleotide phosphate - reduced → 6 CO2 + 7 Coenzyme A + 5 H2O + 12 Nicotinamide adenine dinucleotide phosphate + Tetradecanoate (n-C14:0) in the cytosol. B-ketoacyl synthetase (n-C14:0) (EC 2.3.1.41), encoded by I6I74_RS02620 [WP_179386884_1].
- 2-Acyl-sn-glycero-3-phosphoglycerol (n-C14:0) + ATP + Tetradecanoate (n-C14:0) → AMP + Phosphatidylglycerol (ditetradecanoyl, n-C14:0) + Diphosphate in the cytosol. 2-acyl-glycerophospho-glycerol acyltransferase (n-C14:0), no gene assigned.
- ATP + Coenzyme A + Tetradecanoate (n-C14:0) → AMP + Diphosphate + Tetradecanoyl-CoA (n-C14:0CoA) in the cytosol. Fatty acid  CoA ligase  tetradecanoate, encoded by WP_179387323.1 or WP_179387324.1.
- H2O + Tetradecanoyl-CoA (n-C14:0CoA) → Coenzyme A + H+ + Tetradecanoate (n-C14:0) in the cytosol. Fatty-acid-CoA thioesterase (tetradecanoate) (EC 3.1.2.2), encoded by WP_179386581.1 or WP_179386951.1.
- ATP + 7 Coenzyme A + 6 Flavin adenine dinucleotide oxidized + 6 H2O + 6 Nicotinamide adenine dinucleotide + Tetradecanoate (n-C14:0) → 7 Acetyl-CoA + AMP + 6 Flavin adenine dinucleotide reduced + 6 H+ + 6 Nicotinamide adenine dinucleotide - reduced + Diphosphate in the cytosol. Fatty acid oxidation (tetradecanoate), no gene assigned.
- Acetyl-CoA + 19 H+ + 7 Malonyl CoA + 13 Nicotinamide adenine dinucleotide phosphate - reduced → 7 CO2 + 8 Coenzyme A + 6 H2O + Hexadecenoate (n-C16:1) + 13 Nicotinamide adenine dinucleotide phosphate in the cytosol. B-ketoacyl synthetase (n-C16:1), encoded by I6I74_RS02620 [WP_179386884_1].
- 2-Acyl-sn-glycero-3-phosphoethanolamine (n-C16:1) + ATP + Hexadecenoate (n-C16:1) → AMP + Phosphatidylethanolamine (dihexadec-9enoyl, n-C16:1) + Diphosphate in the cytosol. 2-acyl-glycerophospho-ethanolamine acyltransferase (n-C16:1), no gene assigned.
- ATP + Coenzyme A + Hexadecenoate (n-C16:1) → AMP + Hexadecenoyl-CoA (n-C16:1CoA) + Diphosphate in the cytosol. Fatty acid  CoA ligase  hexadecenoate, encoded by WP_179387323.1 or WP_179387324.1.
- H2O + Hexadecenoyl-CoA (n-C16:1CoA) → Coenzyme A + H+ + Hexadecenoate (n-C16:1) in the cytosol. Fatty-acid-CoA thioesterase (hexadecenoate), encoded by WP_179386951.1.
- ATP + 8 Coenzyme A + 6 Flavin adenine dinucleotide oxidized + 7 H2O + Hexadecenoate (n-C16:1) + 7 Nicotinamide adenine dinucleotide → 8 Acetyl-CoA + AMP + 6 Flavin adenine dinucleotide reduced + 7 H+ + 7 Nicotinamide adenine dinucleotide - reduced + Diphosphate in the cytosol. FAO11, no gene assigned.
- Acetyl-CoA + 20 H+ + 7 Malonyl CoA + 14 Nicotinamide adenine dinucleotide phosphate - reduced → 7 CO2 + 8 Coenzyme A + 6 H2O + Hexadecanoate (n-C16:0) + 14 Nicotinamide adenine dinucleotide phosphate in the cytosol. B-ketoacyl synthetase (palmitate, n-C16:0) (EC 2.3.1.41, 2.3.1.85), encoded by I6I74_RS02620 [WP_179386884_1].
- 2-Acyl-sn-glycero-3-phosphoethanolamine (n-C16:0) + ATP + Hexadecanoate (n-C16:0) → AMP + Phosphatidylethanolamine (dihexadecanoyl, n-C16:0) + Diphosphate in the cytosol. 2-acyl-glycerophospho-ethanolamine acyltransferase (n-C16:0) (EC 2.3.1.40), no gene assigned.
- ATP + 8 Coenzyme A + 7 Flavin adenine dinucleotide oxidized + 7 H2O + Hexadecanoate (n-C16:0) + 7 Nicotinamide adenine dinucleotide → 8 Acetyl-CoA + AMP + 7 Flavin adenine dinucleotide reduced + 7 H+ + 7 Nicotinamide adenine dinucleotide - reduced + Diphosphate in the cytosol. Fatty acid oxidation (n-C16:0), no gene assigned.
- Acetyl-CoA + Cys-1D-myo-inositol 2-deoxy-D-glucopyranoside → Coenzyme A + Mycothiol (reduced) + H+ in the cytosol. Mycothiol synthase, encoded by WP_005325815.1.
- Bimane + Mycothiol (reduced) → Bimane conjugated mycothiol (mtb) + 2 H+ in the cytosol. BMNMSHS, no gene assigned.
- Bimane conjugated mycothiol (mtb) + H2O → Acetyl-cystine-bimane + 1D-myo-inositol 2-deoxy-D-glucopyranoside in the cytosol. MSHAMID, encoded by WP_179386284.1.
- ATP + L-Cysteine + 1D-myo-inositol 2-deoxy-D-glucopyranoside → AMP + Cys-1D-myo-inositol 2-deoxy-D-glucopyranoside + H+ + Diphosphate in the cytosol. Cys-1D-myo-inositol 2-deoxy-D-glucopyranoside synthase, encoded by WP_179386514.1.
- 2 Mycothiol (reduced) + Nicotinamide adenine dinucleotide phosphate ⇌ H+ + Mycothiol (oxidized - dimer) + Nicotinamide adenine dinucleotide phosphate - reduced in the cytosol. MYCTR, encoded by WP_179386640.1.
- Oxidized glutathione + 2 Mycothiol (reduced) → 2 Reduced glutathione + Mycothiol (oxidized - dimer) in the cytosol. MYCTR2, encoded by WP_179386640.1.
- Reduced glutathione + Methylglyoxal → (R)-S-Lactoylglutathione in the cytosol. GLYCS_I, encoded by WP_040424920.1 or WP_179386570.1.
- H2O + (R)-S-Lactoylglutathione → Reduced glutathione + H+ + L-Lactate in the cytosol. GLYCS_II, encoded by WP_179387247.1.
- Glutaredoxin (oxidized) + 2 Reduced glutathione → Glutaredoxin (reduced) + Oxidized glutathione in the cytosol. Glutaredoxin reductase (EC 1.8.4.2), no gene assigned.
- ADP + Glutaredoxin (reduced) → DADP + Glutaredoxin (oxidized) + H2O in the cytosol. Ribonucleoside-diphosphate reductase (ADP) (glutaredoxin), encoded by I6I74_RS02670 [WP_005324047_1] or (I6I74_RS02670 [WP_005324047_1] and nrdF [WP_005324048_1]) or (I6I74_RS02670 [WP_005324047_1] and WP_179386929.1) or (WP_179386927.1 and WP_179386929.1).
- GDP + Glutaredoxin (reduced) → DGDP + Glutaredoxin (oxidized) + H2O in the cytosol. Ribonucleoside-diphosphate reductase (GDP) (glutaredoxin), encoded by I6I74_RS02670 [WP_005324047_1] or (I6I74_RS02670 [WP_005324047_1] and nrdF [WP_005324048_1]) or (I6I74_RS02670 [WP_005324047_1] and WP_179386929.1) or (WP_179386927.1 and WP_179386929.1).
- CDP + Glutaredoxin (reduced) → DCDP + Glutaredoxin (oxidized) + H2O in the cytosol. Ribonucleoside-diphosphate reductase (CDP) (glutaredoxin), encoded by I6I74_RS02670 [WP_005324047_1] or (I6I74_RS02670 [WP_005324047_1] and nrdF [WP_005324048_1]) or (I6I74_RS02670 [WP_005324047_1] and WP_179386929.1) or (WP_179386927.1 and WP_179386929.1).
- Glutaredoxin (reduced) + UDP → DUDP + Glutaredoxin (oxidized) + H2O in the cytosol. Ribonucleoside-diphosphate reductase (UDP) (glutaredoxin), encoded by I6I74_RS02670 [WP_005324047_1] or (I6I74_RS02670 [WP_005324047_1] and nrdF [WP_005324048_1]) or (I6I74_RS02670 [WP_005324047_1] and WP_179386929.1) or (WP_179386927.1 and WP_179386929.1).
- S-sulfanylglutathione + Reduced glutathione ⇌ Hydrogen sulfide + Oxidized glutathione in the cytosol. RXN-15348, spontaneous (no gene).
- Dethiobiotin + 2 Sulfur ⇌ Biotin + Hydrogen sulfide in the cytosol. Biotin synthase (EC 2.8.1.6), encoded by WP_179387222.1.
- L-Cysteine + Dethiobiotin ⇌ L-Alanine + Biotin + 2 H+ in the cytosol. Biotin synthase (ala-L producing), encoded by WP_179387222.1.
- Ala-Gln + H2O ⇌ L-Alanine + L-Glutamine in the cytosol. Aminopeptidase, encoded by WP_179386559.1.
- Ala L asp L + H2O ⇌ L-Alanine + L-Aspartate in the cytosol. Aminopeptidase, encoded by WP_179386559.1.
- H2O + Met L ala L C8H16N2O3S + H+ ⇌ L-Alanine + L-Methionine in the cytosol. Aminopeptidase, encoded by WP_179386559.1.
- Ala-L-Thr-L + H2O ⇌ L-Alanine + L-Threonine in the cytosol. Aminopeptidase, encoded by WP_179386559.1.
- L-alanylglycine + H2O ⇌ L-Alanine + Glycine in the cytosol. Aminopeptidase, encoded by WP_179386559.1.
- Ala L glu L + H2O ⇌ L-Alanine + L-Glutamate in the cytosol. Aminopeptidase, encoded by WP_179386559.1.
- Ala-Leu + H2O ⇌ L-Alanine + L-Leucine in the cytosol. Aminopeptidase, encoded by WP_179386559.1.
- Ala-His + H2O ⇌ L-Alanine + L-Histidine in the cytosol. Aminopeptidase, encoded by WP_179386559.1.
- 0.000223 10-Formyltetrahydrofolate + 0.513689 L-Alanine + 0.000223 S-Adenosyl-L-methionine + 0.295792 L-Arginine + 0.241055 L-Asparagine + 0.241055 L-Aspartate + 54.1248 ATP + 0.005205 Calcium + 0.005205 Chloride + 0.000576 Coenzyme A + 0.0001 Co2+ + 0.133508 CTP + 0.000709 Copper + 0.09158 L-Cysteine + 0.026166 DATP + 0.027017 DCTP + 0.027017 DGTP + 0.026166 DTTP + 0.000223 Flavin adenine dinucleotide oxidized + 0.006715 Fe2+ + 0.007808 Iron (Fe3+) + 0.26316 L-Glutamine + 0.26316 L-Glutamate + 0.612638 Glycine + 0.215096 GTP + 48.6015 H2O + 0.094738 L-Histidine + 0.290529 L-Isoleucine + 0.195193 Potassium + 0.450531 L-Leucine + 0.343161 L-Lysine + 0.153686 L-Methionine + 0.008675 Magnesium + 0.000223 5,10-Methylenetetrahydrofolate + 0.000691 Manganese + 0.0001 Menaquinol 8 + 0.001831 Nicotinamide adenine dinucleotide + 0.000447 Nicotinamide adenine dinucleotide phosphate + 0.185265 L-Phenylalanine + 0.221055 L-Proline + 0.000223 Pyridoxal 5'-phosphate + 0.000223 Riboflavin C17H20N4O6 + 0.215792 L-Serine + 0.004338 Sulfate + 0.000223 5,6,7,8-Tetrahydrofolate + 0.000223 Thiamine diphosphate + 0.253687 L-Threonine + 0.056843 L-Tryptophan + 0.137896 L-Tyrosine + 0.1 Undecaprenyl-diphospho-N-acetylmuramoyl-(N-acetylglucosamine)-L-ala-D-glu-meso-2,6-diaminopimeloyl-D-ala-D-ala + 0.144104 UTP + 0.423162 L-Valine + 0.000341 Zinc → 53.95 ADP + 53.95 H+ + 53.9457 Phosphate + 0.773903 Diphosphate in the cytosol. Biomass reaction, no gene assigned.
- TRNA(Ala) + ATP + L-Alanine → L-Alanyl-tRNA(Ala) + AMP + Diphosphate in the cytosol. Alanyl-tRNA synthetase (EC 6.1.1.7), encoded by WP_179386565.1.
- Gly-Leu + H2O ⇌ Glycine + L-Leucine in the cytosol. Gly-Leu aminopeptidase, encoded by WP_179386559.1.
- Aminoacetaldehyde + H2O + Nicotinamide adenine dinucleotide ⇌ Glycine + 2 H+ + Nicotinamide adenine dinucleotide - reduced in the cytosol. Aminoacetaldehyde oxidation, no gene assigned.
- Gly asn L + H2O ⇌ L-Asparagine + Glycine in the cytosol. Aminopeptidase, encoded by WP_179386559.1.
- Gly asp L + H2O ⇌ L-Aspartate + Glycine in the cytosol. Aminopeptidase, encoded by WP_179386559.1.
- TRNA Asn C10H17O10PR2 + L-Aspartate + ATP → L-Aspartyl-tRNA(Asn) + Diphosphate + AMP in the cytosol. Aspartyl-tRNA synthetase (AspRS) (EC 6.1.1.23), encoded by WP_005328495.1.
- L-Glutamine + L-Aspartyl-tRNA(Asn) + ATP + H2O → L-Asparaginyl-tRNA(Asn) + L-Glutamate + Phosphate + ADP + H+ in the cytosol. Asn-tRNAAsp-dependent amidotransferase (EC 6.3.5.6), encoded by WP_005323339.1 and WP_179386404.1 and WP_005327681.1.
- Gly glu L + H2O ⇌ L-Glutamate + Glycine in the cytosol. Aminopeptidase, encoded by WP_179386559.1.
- ATP + L-Glutamate + TRNA (Glu) → AMP + L-Glutamyl-tRNA(Glu) + Diphosphate + H+ in the cytosol. Glutamyl tRNA synthetase, encoded by WP_150851312.1.
- ATP + L-Glutamate + TRNA (Glu) + 2 H+ → AMP + L-Glutamyl-tRNA(Glu) + Diphosphate in the cytosol. Glutamyl-tRNA synthetase, encoded by WP_150851312.1.
- L-Glutamate + ATP → 5,10-methylenetetrahydrofolate + ADP + Phosphate in the cytosol. bifunctional folylpolyglutamate synthase/dihydrofolate synthase (EC 6.3.2.17), encoded by WP_179386880.1.
- 5,10-methylenetetrahydrofolate + DUMP + Nicotinamide adenine dinucleotide phosphate - reduced + H+ → 2-demethylmenaquinol + DTMP + Nicotinamide adenine dinucleotide phosphate in the cytosol. FAD-dependent thymidylate synthase (EC 2.1.1.148), encoded by WP_005325145.1.
- Formaldehyde + 2-demethylmenaquinol → 5,10-methylenetetrahydrofolate + H2O in the cytosol. RXN-2881, spontaneous (no gene).
- 5,10-methylenetetrahydrofolate + Nicotinamide adenine dinucleotide phosphate ⇌ 5,10-methenyltetrahydrofolate + Nicotinamide adenine dinucleotide phosphate - reduced in the cytosol. bifunctional methylenetetrahydrofolate dehydrogenase/methenyltetrahydrofolate cyclohydrolase (EC 1.5.1.5), encoded by WP_150850691.1.
- 5,10-methenyltetrahydrofolate + H2O ⇌ N10-formyltetrahydrofolate + H+ in the cytosol. bifunctional methylenetetrahydrofolate dehydrogenase/methenyltetrahydrofolate cyclohydrolase (EC 3.5.4.9), encoded by WP_150850691.1.
- 2-demethylmenaquinol + ATP + Formate ⇌ N10-formyltetrahydrofolate + ADP + Phosphate in the cytosol. formate--tetrahydrofolate ligase (EC 6.3.4.3), encoded by WP_179386510.1.
- L-Serine + 2-demethylmenaquinol ⇌ Glycine + 5,10-methylenetetrahydrofolate + H2O in the cytosol. serine hydroxymethyltransferase (EC 2.1.2.1), encoded by WP_179386286.1.
- Gly-Gln + H2O ⇌ L-Glutamine + Glycine in the cytosol. Aminopeptidase, encoded by WP_179386559.1.
- D-Fructose 6-phosphate + L-Glutamine → D-Glucosamine 6-phosphate + L-Glutamate in the cytosol. Glutamine-fructose-6-phosphate transaminase (EC 2.6.1.16), encoded by WP_005322735.1.
- L-Glutamate + ATP → N10-formyltetrahydrofolate + ADP + Phosphate in the cytosol. bifunctional folylpolyglutamate synthase/dihydrofolate synthase (EC 6.3.2.17), encoded by WP_179386880.1.
- Dihydroxyacetone phosphate + L-Glutamine + D-Ribulose 5-phosphate → L-Glutamate + 3 H2O + H+ + Phosphate + Pyridoxal 5'-phosphate in the cytosol. PDBL_3, encoded by WP_040424867.1 and WP_179387427.1.
- Dihydroxyacetone phosphate + L-Glutamine + Alpha-D-Ribose 5-phosphate → L-Glutamate + 3 H2O + H+ + Phosphate + Pyridoxal 5'-phosphate in the cytosol. PDBL_4, encoded by WP_040424867.1 and WP_179387427.1.
- Glyceraldehyde 3-phosphate + L-Glutamine + Alpha-D-Ribose 5-phosphate → L-Glutamate + 3 H2O + H+ + Phosphate + Pyridoxal 5'-phosphate in the cytosol. Pyridoxal-5-phosphate synthase, encoded by WP_179387427.1 or (WP_040424867.1 and WP_179387427.1).
- ATP + N2-Formyl-N1-(5-phospho-D-ribosyl)glycinamide + L-Glutamine + H2O → ADP + 2-(Formamido)-N1-(5-phospho-D-ribosyl)acetamidine + L-Glutamate + H+ + Phosphate in the cytosol. Phosphoribosylformylglycinamidine synthase (EC 6.3.5.3), encoded by WP_005325790.1 or (WP_005325791.1 and WP_179386954.1).
- ATP + 2-(Formamido)-N1-(5-phospho-D-ribosyl)acetamidine → ADP + 5-amino-1-(5-phospho-D-ribosyl)imidazole + Phosphate + H+ in the cytosol. Phosphoribosylformylglycinamidine cyclo-ligase (EC 6.3.3.1), no gene assigned.
- 5-amino-1-(5-phospho-D-ribosyl)imidazole + H2O → 4-Amino-5-hydroxymethyl-2-methylpyrimidine + Glycolaldehyde + 0.5 O2 + Phosphate + H+ in the cytosol. 4 amino 5 hydroxymethyl 2 methylpyrimidine synthetase, encoded by WP_179386740.1.
- 4-Amino-5-hydroxymethyl-2-methylpyrimidine + ATP → 4-Amino-2-methyl-5-phosphomethylpyrimidine + ADP + H+ in the cytosol. Hydroxymethylpyrimidine kinase (ATP) (EC 2.7.1.49), encoded by WP_179386494.1.
- 4-Amino-2-methyl-5-phosphomethylpyrimidine + ATP → 2-Methyl-4-amino-5-hydroxymethylpyrimidine diphosphate + ADP in the cytosol. Phosphomethylpyrimidine kinase (EC 2.7.4.7), encoded by WP_179386494.1.
- 2-Methyl-4-amino-5-hydroxymethylpyrimidine diphosphate + H2O → 4-Amino-2-methyl-5-phosphomethylpyrimidine + H+ + Phosphate in the cytosol. 2-Methyl-4-amino-5-hydroxymethylpyrimidine diphosphatase, encoded by WP_005325862.1.
- 5-amino-1-(5-phospho-D-ribosyl)imidazole + CO2 ⇌ 5-amino-1-(5-phospho-D-ribosyl)imidazole-4-carboxylate + H+ in the cytosol. Phosphoribosylaminoimidazole carboxylase (EC 4.1.1.21), encoded by I6I74_RS07925 [WP_005322524_1] and WP_179387467.1.
- 5-amino-1-(5-phospho-D-ribosyl)imidazole + H2O + Nicotinamide adenine dinucleotide → 4-Amino-2-methyl-5-phosphomethylpyrimidine + 2 Formate + 4 H+ + Nicotinamide adenine dinucleotide - reduced in the cytosol. 4-amino-2-methyl-5-phosphomethylpyrimidine synthetase, encoded by WP_179386740.1.
- ATP + Coenzyme A + Formate ⇌ AMP + Formyl-CoA(4-) + Diphosphate in the cytosol. FORMCOAL, no gene assigned.
- ATP + Formate + N1-(5-Phospho-D-ribosyl)glycinamide → ADP + N2-Formyl-N1-(5-phospho-D-ribosyl)glycinamide + H+ + Phosphate in the cytosol. GAR transformylase-T (EC 2.1.2.-), encoded by WP_179387031.1.
- N2-Formyl-N1-(5-phospho-D-ribosyl)glycinamide + 2 H+ + 5,6,7,8-Tetrahydrofolate → N1-(5-Phospho-D-ribosyl)glycinamide + H2O + 5,10-Methenyltetrahydrofolate in the cytosol. FGFT, encoded by WP_179387031.1.
- 5-Formyltetrahydrofolate + H+ ⇌ H2O + 5,10-Methenyltetrahydrofolate in the cytosol. MTAM_1, no gene assigned.
- ATP + N2-Formyl-N1-(5-phospho-D-ribosyl)glycinamide + L-Glutamine + H2O → ADP + 2-(Formamido)-N1-(5-phospho-D-ribosyl)acetamidine + L-Glutamate + H+ + Phosphate in the cytosol. Phosphoribosylformylglycinamidine synthase (EC 6.3.5.3), encoded by WP_005325790.1.
- S-Adenosyl-L-methionine + 5-amino-1-(5-phospho-D-ribosyl)imidazole → Carbon monoxide + 4-Amino-2-methyl-5-phosphomethylpyrimidine + 5'-Deoxyadenosine + L-Methionine + Formate in the cytosol. Phosphomethylpyrimidine synthase (EC 4.1.99.17), encoded by WP_179386740.1.
- 5'-Deoxyadenosine + H2O → 5'-deoxyribose + Adenine in the cytosol. 5'-deoxyadenosine nuclosidase, encoded by WP_179387057.1.
- Adenosine + Phosphate ⇌ Adenine + Alpha-D-Ribose 1-phosphate in the cytosol. Purine-nucleoside phosphorylase (Adenosine), encoded by secE [WP_005327952_1].
- Deoxyadenosine + Phosphate ⇌ 2-Deoxy-D-ribose 1-phosphate + Adenine in the cytosol. Purine-nucleoside phosphorylase (Deoxyadenosine), encoded by secE [WP_005327952_1].
- Deoxyuridine + Phosphate ⇌ 2-Deoxy-D-ribose 1-phosphate + Uracil in the cytosol. Deoxyuridine phosphorylase, encoded by secE [WP_005327952_1].
- Deoxyguanosine + Phosphate ⇌ 2-Deoxy-D-ribose 1-phosphate + Guanine in the cytosol. Purine-nucleoside phosphorylase (Deoxyguanosine), encoded by secE [WP_005327952_1].
- Deoxyinosine + Phosphate ⇌ 2-Deoxy-D-ribose 1-phosphate + Hypoxanthine in the cytosol. Purine-nucleoside phosphorylase (Deoxyinosine), encoded by secE [WP_005327952_1].
- Inosine + Phosphate ⇌ Hypoxanthine + Alpha-D-Ribose 1-phosphate in the cytosol. Purine-nucleoside phosphorylase (Inosine), encoded by secE [WP_005327952_1].
- Nicotinate D-ribonucleoside + Phosphate ⇌ Nicotinate + Alpha-D-Ribose 1-phosphate + H+ in the cytosol. Nucleotide phosphatase, encoded by secE [WP_005327952_1].
- H+ + Nicotinate + 5-Phospho-alpha-D-ribose 1-diphosphate ⇌ Nicotinate D-ribonucleotide + Diphosphate in the cytosol. NAPRTase (rev) (EC 2.4.2.11), encoded by WP_179386922.1.
- 5-hydroxybenzimidazole + Nicotinate D-ribonucleotide → N1-(5-Phospho-alpha-D-ribosyl)-5-hydroxybenzimidazole + Nicotinate + H+ in the cytosol. NN5HBPRT (EC 2.4.2.21), encoded by WP_179386736.1.
- 5-methoxybenzimidazole + Nicotinate D-ribonucleotide → 5-methoxybenzimidazole ribotide phosphate + Nicotinate + H+ in the cytosol. nicotinate-nucleotide--dimethylbenzimidazole phosphoribosyltransferase (EC 2.4.2.1), encoded by WP_179386736.1.
- 5-methylbenzimidazole + Nicotinate D-ribonucleotide → 5-methylbenzimidazole ribotide phosphate + Nicotinate + H+ in the cytosol. nicotinate-nucleotide--dimethylbenzimidazole phosphoribosyltransferase (EC 2.4.2.1), encoded by WP_179386736.1.
- Nicotinate D-ribonucleotide + H2O → β-D-ribosylnicotinate + Phosphate in the cytosol. bifunctional metallophosphatase/5'-nucleotidase (EC 3.1.3.5), encoded by WP_179386575.1.
- benzimidazole + Nicotinate D-ribonucleotide → benzimidazole ribotide phosphate + Nicotinate + H+ in the cytosol. nicotinate-nucleotide--dimethylbenzimidazole phosphoribosyltransferase (EC 2.4.2.1), encoded by WP_179386736.1.
- 5-methoxy-6-methylbenzimidazole + Nicotinate D-ribonucleotide → 5-methoxy-6-methylbenzimidazole ribotide phosphate + Nicotinate + H+ in the cytosol. nicotinate-nucleotide--dimethylbenzimidazole phosphoribosyltransferase (EC 2.4.2.21), encoded by WP_179386736.1.
- 2-methyladenine + Nicotinate D-ribonucleotide → 2-methyladenine ribotide phosphate + Nicotinate + H+ in the cytosol. nicotinate-nucleotide--dimethylbenzimidazole phosphoribosyltransferase (EC 2.4.2.21), encoded by WP_179386736.1.
- Nicotinate D-ribonucleotide + Adenine → adenine ribotide phosphate + Nicotinate + H+ in the cytosol. nicotinate-nucleotide--dimethylbenzimidazole phosphoribosyltransferase (EC 2.4.2.21), encoded by WP_179386736.1.
- Phosphate + N Ribosylnicotinamide ⇌ Nicotinamide + Alpha-D-Ribose 1-phosphate + H+ in the cytosol. Purine-nucleoside phosphorylase, encoded by secE [WP_005327952_1].
- Phosphate + Xanthosine ⇌ Alpha-D-Ribose 1-phosphate + Xanthine in the cytosol. Purine-nucleoside phosphorylase (Xanthosine), encoded by secE [WP_005327952_1].
- Alpha-D-Ribose 1-phosphate → D-ribose 5-phosphate in the cytosol. PPENTOMUT-RXN (EC 5.4.2.7), encoded by WP_179387358.1.
- Alpha-D-Ribose 5-phosphate + Uracil → H2O + Pseudouridine 5 phosphate C9H11N2O9P in the cytosol. Pseudouridylate synthase, no gene assigned.
- Alpha-D-Ribose 5-phosphate + Uracil ⇌ H2O + Pseudouridine 5 phosphate C9H11N2O9P in the cytosol. YUMP synthetase, encoded by WP_179386631.1 or WP_179387147.1 or WP_179387391.1 or (WP_005324678.1 and WP_179386705.1).
- Adenine + 2 hydroxyl radical → Guanine + H2O in the cytosol. RXN-15139, spontaneous (no gene).
- [2Fe-2S] iron-sulfur cluster + S-Adenosyl-L-methionine + Dethiobiotin ⇌ [2Fe-1S] desulfurated iron-sulfur cluster + Biotin + 5'-Deoxyadenosine + L-Methionine + 2 H+ in the cytosol. Biotin synthase (EC 2.8.1.6), encoded by WP_179387222.1.
- ATP + Biotin + H+ → Biotinyl 5 AMP + Diphosphate in the cytosol. Biotin acetyl CoA carboxylase ligase (EC 6.2.1.11, 6.3.4.10, 6.3.4.11, 6.3.4.15, 6.3.4.9), encoded by WP_179387464.1.
- ATP + [biotin carboxyl-carrier protein]-L-lysine + Biotin → AMP + [biotin carboxyl-carrier protein]-N6-biotinyl-L-lysine + Diphosphate in the cytosol. biotin___[acetyl_CoA_carboxylase] ligase (EC 6.3.4.15), encoded by WP_179387464.1.
- 2 [biotin carboxyl-carrier protein]-N6-biotinyl-L-lysine → [biotin carboxyl-carrier-protein dimer]-N6-biotinyl-L-lysine in the cytosol. RXN-7101, spontaneous (no gene).
- [biotin carboxyl-carrier-protein dimer]-N6-biotinyl-L-lysine + Bicarbonate + ATP → [carboxyl-carrier protein dimer]-N6-carboxybiotinyl-L-lysine + Phosphate + ADP + H+ in the cytosol. ATP-grasp domain-containing protein (EC 6.3.4.14), encoded by WP_179387478.1.
- Gly-Met + H2O ⇌ Glycine + L-Methionine in the cytosol. Aminopeptidase, encoded by WP_179386559.1.
- Gly-Cys + H2O ⇌ L-Cysteine + Glycine in the cytosol. Gly-Cys aminopeptidase, encoded by WP_179386559.1.
- ATP + L-Cysteine + 1-deoxy-D-xylulose 5-phosphate + L-Tyrosine → 4-Hydroxy-benzyl alcohol + 4-Methyl-5-(2-phosphoethyl)-thiazole + L-Alanine + AMP + CO2 + H2O + H+ + Diphosphate in the cytosol. Thiazole phosphate synthesis, encoded by WP_150851747.1.
- L-cysteine desulfurase + L-Cysteine → S-sulfanyl-L-cysteine desulfurase + L-Alanine in the cytosol. cysteine desulfurase (EC 2.8.1.7), encoded by WP_179386394.1 and WP_005324833.1.
- [disordered-form [Fe-S] cluster scaffold protein] + S-sulfanyl-L-cysteine desulfurase → S-sulfanyl-[cysteine desulfurase]-[disordered-form scaffold protein] complex in the cytosol. RXN-14381, encoded by I6I74_RS11295 [WP_005324831_1].
- S-sulfanyl-[cysteine desulfurase]-[disordered-form scaffold protein] complex → [cysteine desulfurase]-S-sulfanyl-[disordered-form scaffold protein] complex in the cytosol. cysteine desulfurase (EC 2.8.1.-), encoded by WP_179386394.1.
- [cysteine desulfurase]-S-sulfanyl-[disordered-form scaffold protein] complex + L-Cysteine → S-sulfanyl-[cysteine desulfurase]-S-sulfanyl-[disordered-form scaffold protein] complex + L-Alanine in the cytosol. cysteine desulfurase (EC 2.8.1.7), encoded by WP_179386394.1 and WP_005324833.1.
- S-sulfanyl-[cysteine desulfurase]-S-sulfanyl-[disordered-form scaffold protein] complex → [cysteine desulfurase]-(S-sulfanyl)2-[disordered-form scaffold protein] complex in the cytosol. cysteine desulfurase (EC 2.8.1.-), encoded by WP_179386394.1.
- [L-cysteine desulfurase]-L-cysteine + L-Cysteine → [L-cysteine desulfurase]-S-sulfanyl-L-cysteine + L-Alanine in the cytosol. cysteine desulfurase, encoded by WP_179386394.1 and WP_005324833.1.
- carboxy-adenylated + [L-cysteine desulfurase]-S-sulfanyl-L-cysteine + Reduced electron acceptor → a thiocarboxylated + [L-cysteine desulfurase]-L-cysteine + AMP + Oxidized electron acceptor + H+ in the cytosol. RXN-12473 (EC 2.8.1.11), encoded by I6I74_RS05930 [WP_179387262_1].
- 2 S-sulfanylglutathione + Reduced electron acceptor ⇌ bisorganyltrisulfane + Hydrogen sulfide + Oxidized electron acceptor in the cytosol. RXN-10851, spontaneous (no gene).
- (S)-2-Acetolactate + Oxidized electron acceptor → 4-oxoglutaramate + CO2 + Reduced electron acceptor in the cytosol. RXN-6081, spontaneous (no gene).
- ferroheme i + Reduced electron acceptor + O2 → hydroxyferroheme i + Oxidized electron acceptor + H2O in the cytosol. heme A synthase, encoded by WP_179386529.1.
- hydroxyferroheme i → Heme A C49H55FeN4O6 + H2O in the cytosol. RXN-18431, spontaneous (no gene).
- Heme O C49H56FeN4O5 + H2O + Reduced electron acceptor → ferroheme i + Oxidized electron acceptor in the cytosol. heme A synthase, encoded by WP_179386529.1.